glutamate-glutamine shuttle

Organism: Arabidopsis thaliana
Source: AraCyc 15.0

Identifier: PWY-7061
Pathway class: Photosynthesis
Linked pathways: ammonia -> photorespiration
Evidence: experimental
References: PMID 15273293

Summary:
In plants photorespiratory glycine oxidation in leaf mitochondria yields ammonium in large amounts. The excessive amount of cytotoxic ammonia inside mitochondria is refixed into glutamate in the chloroplasts [PMID 19555410] since the critical enzyme glutamate synthase (GOGAT) is exclusively located in the chloroplasts. However our knowledge about how ammonia is shuffled from mitochondria into chloroplasts is incomplete. The original thoughts are that ammonia itself is either actively or passively transported into chloroplasts and it is in the chloroplasts where ammonia is refixed. Two other proposals emerged since the discovery of a mitochondrial localized glutamine synthase which suggested that ammonia is refixed into glutamine within mitochondria [PMID 15273293] and transported, in the form of either glutamine [PMID 16143558] or citrulline [PMID 15273293, 8278506] into chloroplasts thereafter. In the form of citrulline, the ornithine-citrulline shuttle not only transfers ammonia from mitochondria to chloroplasts, it also simultaneously transfers one molecule of CO2 that is released from photorespiration back into chloroplasts for refixation. However, this proposed dual-functional shuttle comes with an energy cost. Comparing to the conventional proposal of direct ammonia transfer, it would consume two additional molecules of ATP. On the other hand, the glutamine-glutamate shuttle although only transfers ammonia would not cost any additional energy [PMID 16143558]. Up to date, there is not enough evidence to distinguish which one(s) of the three scenarios operate in vivo.

Reaction steps:
1. L-glutamate [in] => L-glutamate [out] (TRANS-RXN-232; location: mitochondrial lumen to cytosol)
   no enzyme is linked to this step in the database
   follows step 6
2. ammonium + L-glutamate + ATP => H+ + L-glutamine + ADP + phosphate (EC 6.3.1.2; GLUTAMINESYN-RXN)
   enzyme: glutamine synthetase, encoded by GLN1;1 (AT5G37600.1); Km ATP 300 µM, L-glutamate 11000 µM, ammonia 10 µM; located in cytosol; evidence: experimental, PMID 14757761
   enzyme: glutamine synthetase, encoded by GLN2 (AT5G35630.1); located in chloroplast, mitochondrion; evidence: experimental, PMID 15273293
   enzyme: glutamine synthetase, encoded by GLN1;2 (AT1G66200.3); Km ATP 1100 µM, L-glutamate 3800 µM, ammonia 2450 µM; located in cytosol; evidence: experimental, PMID 14757761
   enzyme: glutamate-ammonia ligase, encoded by GLN1;5 (AT1G48470.1); located in cytosol; evidence: author statement, computational, PMID 14757761
   enzyme: glutamine synthetase, encoded by GLN1;3 (AT3G17820.1); Km ATP 850 µM, L-glutamate 3900 µM, ammonia 1210 µM; located in cytosol; evidence: experimental, PMID 14757761
   enzyme: glutamine synthetase, encoded by GLN1;4 (AT5G16570.1); Km ATP 400 µM, L-glutamate 600 µM, ammonia 48 µM; located in cytosol; evidence: experimental, PMID 14757761
   enzyme: glutamate-ammonia ligase, encoded by AT3G53180.1; evidence: computational
3. L-glutamine [in] => L-glutamine [out] (TRANS-RXN-231; location: cytosol to mitochondrial lumen)
   no enzyme is linked to this step in the database
4. L-glutamine [in] => L-glutamine [out] (TRANS-RXN-233; location: chloroplast stroma to cytosol)
   no enzyme is linked to this step in the database
5. 2-oxoglutarate + L-glutamine + 2 reduced ferredoxin [iron-sulfur] cluster + 2 H+ => 2 oxidized ferredoxin [iron-sulfur] cluster + 2 L-glutamate (EC 1.4.7.1; GLUTAMATE-SYNTHASE-FERREDOXIN-RXN)
   enzyme: glutamate synthase (ferredoxin-dependent), encoded by AT5G04140.2; evidence: experimental
   enzyme: glutamate synthase (ferredoxin)<p, encoded by AT2G41220.1; evidence: computational
6. L-glutamate [in] => L-glutamate [out] (TRANS-RXN-234; location: cytosol to chloroplast stroma)
   no enzyme is linked to this step in the database

Genes (10): GSR 1, GS2, GSR2, GLN1;5, GLN1.3, GLN1;4, NodGS, GLU1, GLU2, FdC1
